Curated chemical-gene interactions, Comparative Toxicogenomics Database
Organism: Rattus norvegicus

Interactions in context:
- the compound inhibits the reaction [Cysteamine results in increased expression of CTSD protein] (PMID 20165931)
- the compound inhibits the reaction [Cysteamine results in increased expression of MPO protein] (PMID 20165931)

Compound: thamira parpam (MeSH C549498)
